Fatty Acid Metabolism in Cricetulus griseus
Subsystem of iCHOv1_DG44, a genome-scale metabolic model of Cricetulus griseus. It holds 6 reactions and 5 genes.
The model file names no subsystems; reactions are grouped by the subsystem or pathway that their identifiers have in BiGG, VMH, KEGG or MetaCyc, so a group may be only a fragment of its pathway.

1. Acetyl CoA C acetyltransferase  octanoyl CoA   peroxisomal, EC 2.3.1.9, 2.3.1.16
   3-Oxodecanoyl-CoA + CoA → Acetyl-CoA + Octanoyl-CoA (n-C8:0CoA)  (peroxisome/glyoxysome)
   Genes: LOC100754813 or LOC100753943

2. Carnitine O acetyltransferase  reverse direction  peroxisomal, EC 2.3.1.7
   Acetyl-CoA + L-Carnitine ⇌ O Acetylcarnitine + CoA  (peroxisome/glyoxysome)
   Genes: Crat

3. Carnitine O-acetyltransferase, endolasmic reticulum, EC 2.3.1.7
   Acetyl-CoA + L-Carnitine ⇌ O Acetylcarnitine + CoA  (endoplasmic reticulum)
   Genes: Crat

4. Fatty acyl ACP hydrolase, EC 3.1.2.14
   H2O + Octadecanoyl-ACP (n-C18:0ACP) → Acyl carrier protein + H+ + Octadecanoate (n-C18:0)  (cytosol)
   Genes: Fasn

5. Carnitine dimethyl nonanoyl transferase, revsible, peroxisomal
   L-Carnitine + 4,8 dimethylnonanoyl-CoA ⇌ CoA + 4,8 dimethylnonanoyl carnitine  (peroxisome/glyoxysome)
   Genes: Crot or Crat

6. Carnitine O aceyltransferase  mitochondrial, EC 2.3.1.7
   O Acetylcarnitine + CoA → Acetyl-CoA + L-Carnitine  (mitochondria)
   Genes: Crat